Automatic matches of the figure's words to Homo sapiens gene names (unchecked): EGFR, SRC, STAT3

Caption: Scheme of the potential IR-induced EGFR/NF-κB–RIP1–Src–STAT3–EMT pathway.
Paper: RIP1 Is a Novel Component of γ-ionizing Radiation-Induced Invasion of Non-Small Cell Lung Cancer Cells. A-Ram Kang, et al. Int J Mol Sci. 2020 Jul;21(13):4584. PMC7369811, Figure 7
Pathway figure: Scheme of the potential IR-induced EGFR/NFKB–RIP1–Src–STAT3–EMT pathway
